Organism: Neisseria meningitidis serogroup C / serotype 2a (strain ATCC 700532 / DSM 15464 / FAM18)

Sub-pathway: dimethylallyl diphosphate from (2E)-4-hydroxy-3-methylbutenyl diphosphate
Step 1 of 1: 4-hydroxy-3-methylbut-2-enyl diphosphate reductase, gene ispH (NMC0385), UniProt A1KS64, EC 1.17.7.4
  isopentenyl diphosphate + 2 oxidized [2Fe-2S]-[ferredoxin] + H2O = (2E)-4-hydroxy-3-methylbut-2-enyl diphosphate + 2 reduced [2Fe-2S]-[ferredoxin] + 2 H(+) [RHEA:24488]
  dimethylallyl diphosphate + 2 oxidized [2Fe-2S]-[ferredoxin] + H2O = (2E)-4-hydroxy-3-methylbut-2-enyl diphosphate + 2 reduced [2Fe-2S]-[ferredoxin] + 2 H(+) [RHEA:24825]
  Cofactors: [4Fe-4S] cluster
  Function: Catalyzes the conversion of 1-hydroxy-2-methyl-2-(E)-butenyl 4-diphosphate (HMBPP) into a mixture of isopentenyl diphosphate (IPP) and dimethylallyl diphosphate (DMAPP). Acts in the terminal step of the DOXP/MEP pathway for isoprenoid precursor biosynthesis.
  Evidence for the pathway: by sequence model

Pathway: dimethylallyl diphosphate biosynthesis (isoprenoid biosynthesis) in Neisseria meningitidis serogroup C / serotype 2a (strain ATCC 700532 / DSM 15464 / FAM18).
